EC 1.5.1.5: methylenetetrahydrofolate dehydrogenase (NADP+) (BRENDA) (part 4 of 4)

Application:
- diagnostics (prognostic significance of MTHFD1 in head and neck squamous cell carcinoma (HNSCC) as well as the association between MTHFD1 and immune cell infiltration. MTHFD1 overexpression is closely correlated with unfavorable prognosis of HNSCC, and it might play an important role in modulating the tumor immune microenvironment); Homo sapiens [Cui 2020]
- medicine (Leishmania major is shown to require 10-formyl tetrahydrofolate metabolism, thus this is a possible target for chemotherapy in Leishmania major and potential other protozoan parasites); Leishmania major [Murta 2009]
- medicine (MTHFD1 G1958A polymorphism might be a weak risk factor for early onset Alzheimers disease in the age group below 65 years); Homo sapiens [Bi 2010]

Names used:
- 5, 10-methylenetetrahydrofolate dehydrogenase; Homo sapiens [Bi 2010]
- 5,10-CH2-THF dehydrogenase; Clostridium perfringens, Homo sapiens [Aluri 2016, Shin 2017]
- 5,10-mehtylene tetrahydrofolate dehydrogenase; Leishmania major [Murta 2009]
- 5,10-methenyltetrahydrofolate cyclohydrolase/5,10-methylene tetrahydrofolate dehydrogenase; Leishmania major [Murta 2009]
- 5,10-methylenetetrahydrofolate dehydrogenase; Clostridium perfringens, Bombyx mori [Aluri 2016, Haque 2019]
- 5,10-methylenetetrahydrofolate dehydrogenase/cyclohydrolase; Thermoplasma acidophilum [Kim 2008]
- 5,10-methylenetetrahydrofolate dehydrogenase/cyclohydrolase (bifunctional enzyme); Thermoplasma acidophilum [Lee 2011]
- ADE3; Saccharomyces cerevisiae [Christensen 2008]
- bmMTHFD; Bombyx mori [Haque 2019]
- CH2-THF dehydrogenase; Mus musculus, Rattus norvegicus [Shin 2014]
- Cpe FolD; Clostridium perfringens [Aluri 2016]
- dehydrogenasse-cyclohydrolase-synthetase; Saccharomyces cerevisiae [Christensen 2008]
- DHCH; Leishmania major [Eadsforth 2012]
- DHCH1; Leishmania major [Murta 2009]
- DHCH1 (bifuntional enzyme with 5,10-mehtylene tetrahydrofolate dehydrogenase and methenyltetrahydrofolate cyclohydrolase activity in Leishmania major); Leishmania major [Murta 2009]
- FolD; Clostridium perfringens, Escherichia coli [Aluri 2016, Sah 2018]
- methylene tetrahydrofolate dehydrogenase/cyclohydrolase; Leishmania major [Murta 2009]
- methylenetetrahydrofolate dehydrogenase; Homo sapiens, Saccharomyces cerevisiae, Rattus norvegicus, Mus musculus [Christensen 2009, Christensen 2008, Bolusani 2011, Shin 2014]
- methylenetetrahydrofolate dehydrogenase (NADP+ dependent); Homo sapiens [Cui 2020]
- methylenetetrahydrofolate dehydrogenase-methenyltetrahydrofolate cyclohydrolase-formyltetrahydrofolate synthetase; Homo sapiens [Christensen 2009]
- methylenetetrahydrofolate dehydrogenase/cyclohydrolase; Homo sapiens [Hitzel 2018]
- methylenetetrahydrofolate dehydrogenase/methenyltetrahydrofolate cyclohydrolase; Mus musculus, Rattus norvegicus, Homo sapiens [Shin 2014, Shin 2017]
- MIS1; Saccharomyces cerevisiae [Christensen 2008]
- mitochondrial methylenetetrahydrofolate dehydrogenase; Homo sapiens [Christensen 2008]
- MTHFD; Bombyx mori [Haque 2019]
- MTHFD1; Homo sapiens [Christensen 2009, Christensen 2008, Bi 2010, Cui 2020]
- MTHFD1 protein (trifunctional cytosolic NADP(+)-dependent methylenetetrahydrofolate dehydrogenase, methenyltetrahydrofolate cyclohydrolase, and formyltetrahydrofolate synthetase); Homo sapiens [Christensen 2008]
- MTHFD2; Homo sapiens [Christensen 2008, Shin 2017, Hitzel 2018]
- MTHFD2 protein (bifunctional mitochondrial NAD(+)-dependent methylenetetrahydrofolate dehydrogenase and methenyltetrahydrofolate cyclohydrolase, derived from trifunctional precursor by loss of the formyltetrahydrofolate synthetase domain, unique in mammals); Homo sapiens [Christensen 2008]
- MTHFD2L; Homo sapiens, Rattus norvegicus, Mus musculus [Bolusani 2011, Shin 2014, Shin 2017]
- MTHFDC; Thermoplasma acidophilum [Kim 2008, Lee 2011]
- N5,N10-methylenetetrahydrofolate dehydrogenase/cyclohydrolase (bifunctional enzyme); Leishmania major [Eadsforth 2012]
- NAD-dependent methylenetetrahydrofolate dehydrogenase-cyclohydrolase; Homo sapiens [Christensen 2008]
- NADP-dependent 5,10-methylene-THF dehydrogenase (folD encodes a monofunctional enzyme); Arthrobacter globiformis [Casaite 2004]

References:
[Casaite 2004] Casaite, V.; Meskiene, R.; Meskys, R. Elucidation of enzymatic function encoded by folD and fic genes from dimethylglycine operon (2004), Biologia (Bratisl. ), 2, 1-4.
[Kim 2008] Kim, J.H.; Sung, M.W.; Lee, E.H.; Nam, K.H.; Hwang, K.Y. Crystallization and preliminary X-ray diffraction analysis of 5,10-methylenetetrahydrofolate dehydrogenase/cyclohydrolase from Thermoplasma acidophilum DSM 1728 (2008), J. Microbiol. Biotechnol., 18, 283-286.
[Christensen 2009] Christensen, K.E.; Rohlicek, C.V.; Andelfinger, G.U.; Michaud, J.; Bigras, J.L.; Richter, A.; Mackenzie, R.E.; Rozen, R. The MTHFD1 p.Arg653Gln variant alters enzyme function and increases risk for congenital heart defects (2009), Hum. Mutat., 30, 212-220.
[Murta 2009] Murta, S.M.; Vickers, T.J.; Scott, D.A.; Beverley, S.M. Methylene tetrahydrofolate dehydrogenase/cyclohydrolase and the synthesis of 10-CHO-THF are essential in Leishmania major (2009), Mol. Microbiol., 71, 1386-1401.
[Christensen 2008] Christensen, K.E.; Mackenzie, R.E. Mitochondrial methylenetetrahydrofolate dehydrogenase, methenyltetrahydrofolate cyclohydrolase, and formyltetrahydrofolate synthetases (2008), Vitam. Horm., 79, 393-410.
[Bi 2010] Bi, X.H.; Zhao, H.L.; Zhang, Z.X.; Liu, Q.; Zhang, J.W. Association analysis of CbetaS 844ins68 and MTHFD1 G1958A polymorphisms with Alzheimers disease in Chinese (2010), J. Neural Transm., 117, 499-503.
[Lee 2011] Lee, W.H.; Sung, M.W.; Kim, J.H.; Kim, Y.K.; Han, A.; Hwang, K.Y. Crystal structure of bifunctional 5,10-methylenetetrahydrofolate dehydrogenase/cyclohydrolase from Thermoplasma acidophilum (2011), Biochem. Biophys. Res. Commun., 406, 459-463.
[Eadsforth 2012] Eadsforth, T.C.; Cameron, S.; Hunter, W.N. The crystal structure of Leishmania major N5,N10-methylenetetrahydrofolate dehydrogenase/cyclohydrolase and assessment of a potential drug target (2012), Mol. Biochem. Parasitol., 181, 178-185.
[Bolusani 2011] Bolusani, S.; Young, B.A.; Cole, N.A.; Tibbetts, A.S.; Momb, J.; Bryant, J.D.; Solmonson, A.; Appling, D.R. Mammalian MTHFD2L encodes a mitochondrial methylenetetrahydrofolate dehydrogenase isozyme expressed in adult tissues (2011), J. Biol. Chem., 286, 5166-5174.
[Shin 2014] Shin, M.; Bryant, J.D.; Momb, J.; Appling, D.R. Mitochondrial MTHFD2L is a dual redox cofactor-specific methylenetetrahydrofolate dehydrogenase/methenyltetrahydrofolate cyclohydrolase expressed in both adult and embryonic tissues (2014), J. Biol. Chem., 289, 15507-15517 .
[Aluri 2016] Aluri, S.; Sah, S.; Miryala, S.; Varshney, U. Physiological role of FolD (methylenetetrahydrofolate dehydrogenase), FchA (methenyltetrahydrofolate cyclohydrolase) and Fhs (formyltetrahydrofolate synthetase) from Clostridium perfringens in a heterologous model of Escherichia coli (2016), Microbiology, 162, 145-155 .
[Shin 2017] Shin, M.; Momb, J.; Appling, D.R. Human mitochondrial MTHFD2 is a dual redox cofactor-specific methylenetetrahydrofolate dehydrogenase/methenyltetrahydrofolate cyclohydrolase (2017), Cancer Metab., 5, 11 .
[Sah 2018] Sah, S.; Shah, R.; Govindan, A.; Varada, R.; Rex, K.; Varshney, U. Utilisation of 10-formyldihydrofolate as substrate by dihydrofolate reductase (DHFR) and 5-aminoimidazole-4-carboxamide ribonucleotide (AICAR) tranformylase/IMP cyclohydrolase (PurH) in Escherichia coli (2018), Microbiology, 164, 982-991 .
[Hitzel 2018] Hitzel, J.; Lee, E.; Zhang, Y.; Bibli, S.I.; Li, X.; Zukunft, S.; Pflueger, B.; Hu, J.; Schuermann, C.; Vasconez, A.E.; Oo, J.A.; Kratzer, A.; Kumar, S.; Rezende, F.; Josipovic, I.; Thomas, D.; Giral, H.; Schreiber, Y.; Geisslinger, G.; Fork, C.; Yang, X.; Sigala, F.; Romanoski, C.E.; Kroll, J.; Jo, H.; Lan, L.a.n.d. Oxidized phospholipids regulate amino acid metabolism through MTHFD2 to facilitate nucleotide release in endothelial cells (2018), Nat. Commun., 9, 2292 .
[Cui 2020] Cui, L.; Chen, H.; Zhao, X. The prognostic significance of immune-related metabolic enzyme MTHFD2 in head and neck squamous cell carcinoma (2020), Diagnostics (Basel), 10, 689 .
[Haque 2019] Haque, M.R.; Higashiura, A.; Nakagawa, A.; Hirowatari, A.; Furuya, S.; Yamamoto, K. Molecular structure of a 5,10-methylenetetrahydrofolate dehydrogenase from the silkworm Bombyx mori (2019), FEBS open bio, 9, 618-628 .